Organism: Homo sapiens
Category: Metabolite Pathway / Drug Action

Summary:
Griseofulvin is an antifungal agent used to treat ringworm infections of the skin, hair, and nails, namely: tinea corporis, tinea pedis, tinea cruris, tinea barbae, cradle cap or other conditions caused by Trichophyton or Microsporum fungi. Griseofulvin is a mycotoxic metabolic product of Penicillium spp. It was the first available oral agent for the treatment of dermatophytoses and has now been used for more than forty years. Griseofulvin is fungistatic with in vitro activity against various species of Microsporum Epidermophyton, and Trichophyton. It has no effect on bacteria or on other genera of fungi. Following oral administration, griseofulvin is deposited in the keratin precursor cells. It also has a greater affinity for diseased tissue. It binds to the new keratin which becomes resistant to fungal invasion. The exact mechanism by which Griseofulvin inhibits fungal cell growth is not clear, but it is thought to inhibit fungal cell mitosis and nuclear acid synthesis. At the action site, it binds to fungal tubulin at the beta site. This alters the fungal process of mitosis, likely inhibiting mytosis and preventing further growth of fungal cells.

Proteins:
Tubulin beta chain (TUBB, P07437); Transporter

Genes in the diagram:
H103_06849, CDR20291_0805

Compounds and other labels in the diagram:
Griseofulvin; Magnesium

References:
PMID 17139284, PMID 17016423, PMID 15868210, PMID 15105129, PMID 29126136

Pathway: Griseofulvin Action Pathway (SMP0125842, PW127413)